Data on one enzyme class from the literature (BRENDA)
Reaction: leukotriene C4 + H2O = leukotriene D4 + L-glutamate

Lieberman, M.; Shields, J.; Will, Y.; Reed, D.; Carter, B. gamma-Glutamyl leukotrienase cleavage of leukotriene C4 (2000), Adv. Exp. Med. Biol., 469, 301-306.
Organisms: Mus musculus
Substrates and products: leukotriene C4 + H2O -> leukotriene D4 + L-glutamate; the enzyme does not cleave GSH, GSSG, S-(2,4-dinitrophenyl)glutathione, S-pentyl glutathione, gamma-glutamyl-4-nitroanilide, and gamma-glutamyl-4-methoxy-2-naphthylamide; S-decylglutathione + H2O -> decan-1-ol + glutathione (the Km for S-decyl glutathione is about 10fold higher than that for leukotriene C4); S-heptylglutathione + H2O -> heptan-1-ol + glutathione; S-hexyl glutathione + H2O -> ?; S-nitrosylglutathione + H2O -> nitrous acid + glutathione; S-nonylglutathione + H2O -> nonan-1-ol + glutathione; S-octyl glutathione + H2O -> ?
Inhibitors (-): acivicin; not inhibited by glutathione
KM: 0.0022 mM for leukotriene C4 (pH and temperature not specified in the publication)
Localisation: membrane
Source tissue: kidney; liver; lung; pancreas; small intestine; spleen (enzyme activity is highest in spleen)
Subunits: x * 65000-70000, sucrose velocity sedimentation
Purification: ammonium sulfate precipitation and Sephadex G-150 gel filtration

Han, B.; Luo, G.; Shi, Z.; Barrios, R.; Atwood, D.; Liu, W.; Habib, G.; Sifers, R.; Corry, D.; Lieberman, M. gamma-Glutamyl leukotrienase, a novel endothelial membrane protein, is specifically responsible for leukotriene D4 formation in vivo (2002), Am. J. Pathol., 161, 481-490.
Organisms: Mus musculus
Substrates and products: leukotriene C4 + H2O -> leukotriene D4 + L-glutamate
Function: malfunction (gamma-glutamyl leukotrienase-deficient mice show leukotriene C4 accumulation and significantly more airway hyperreponsiveness than wild-type mice in the experimental asthma); physiological function (in vivo gamma-glutamyl leukotrienase, and notgamma-glutamyl transpeptidase, is primarily responsible for conversion of leukotriene C4 to leukotriene D4. The enzyme plays an important role in inflammatory processes)
Localisation: membrane
Source tissue: endothelial cell (the enzyme localizes to capillaries and sinusoids in most organs and in lung to larger vessels as well)
Post-translational modification: glycoprotein
Subunits: heterodimer (1 * 57000 + 1 * 20000, SDS-PAGE)
Molecular weight: 20000 Da (1 * 57000 + 1 * 20000, SDS-PAGE); 57000 Da (1 * 57000 + 1 * 20000, SDS-PAGE); 63000 Da (predicted from amino acid sequence); 75000 Da (gel filtration)
Cloning: expressed in Escherichia coli

Wickham, S.; West, M.; Cook, P.; Hanigan, M. Gamma-glutamyl compounds: Substrate specificity of gamma-glutamyl transpeptidase enzymes (2011), Anal. Biochem., 414, 208-214.
Organisms: Homo sapiens
Substrates and products: glutathione sulfonic acid + H2O + glycylglycine -> ? + gamma-glutamyl-glycylglycine; leukotriene C4 + H2O -> leukotriene D4 + L-glutamate; no activity with gamma-glutamyl leucine; oxidized glutathione + H2O + glycylglycine -> ? + gamma-glutamyl-glycylglycine; reduced glutathione + H2O + glycylglycine -> ? + gamma-glutamyl-glycylglycine; S-(4-nitro-benzyl)glutathione + H2O + glycylglycine -> ? + gamma-glutamyl-glycylglycine; S-methylglutathione + H2O + glycylglycine -> ? + gamma-glutamyl-glycylglycine
Inhibitors (-): serine-borate (8fold more potent in inhibiting GGT1 than in inhibiting GGT5)
KM: 0.0102 mM for leukotriene C4 (in 100 mM Na2HPO4, 3.2 mM KCl, 1.8 mM KH2PO4, and 27.5 mM NaCl, pH 7.4, at 37°C); 0.0148 mM for S-(4-nitro-benzyl)glutathione (in 100 mM Na2HPO4, 3.2 mM KCl, 1.8 mM KH2PO4, and 27.5 mM NaCl, pH 7.4, at 37°C); 0.0182 mM for S-Methylglutathione (in 100 mM Na2HPO4, 3.2 mM KCl, 1.8 mM KH2PO4, and 27.5 mM NaCl, pH 7.4, at 37°C); 0.0751 mM for glutathione sulfonic acid (in 100 mM Na2HPO4, 3.2 mM KCl, 1.8 mM KH2PO4, and 27.5 mM NaCl, pH 7.4, at 37°C); 0.105 mM for reduced glutathione (in 100 mM Na2HPO4, 3.2 mM KCl, 1.8 mM KH2PO4, and 27.5 mM NaCl, pH 7.4, at 37°C); 0.426 mM for oxidized glutathione (in 100 mM Na2HPO4, 3.2 mM KCl, 1.8 mM KH2PO4, and 27.5 mM NaCl, pH 7.4, at 37°C)
Cloning: expressed in Pichia pastoris

Carter, B.; Wiseman, A.; Orkiszewski, R.; Ballard, K.; Ou, C.; Lieberman, M. Metabolism of leukotriene C4 in gamma-glutamyl transpeptidase-deficient mice (1997), J. Biol. Chem., 272, 12305-12310.
Organisms: Mus musculus
Substrates and products: leukotriene C4 + H2O -> leukotriene D4 + L-glutamate (inclusion of Gly-Gly in the incubation mixture does not significantly enhance the conversion of leukotriene C4 to leukotriene D4); the enzyme does not cleave GSH or GSSG, gamma-glutamyl-4-nitroanilide, and gamma-glutamyl-4-methoxy-2-naphthylamide; S-decyl-GSH + H2O -> ? (the substrate has the strongest binding among all of the S-alkyl-GSH analyzed and has binding activity similar to leukotriene C4)
Inhibitors (-): acivicin; GSH is not a competitive inhibitor of gamma-glutamyl leukotrienase, since even an 80fold molar excess of GSH in the reaction mixture does not alter the rate of cleavage of leukotriene C4
KM: 0.0022 mM for leukotriene C4 (in 0.1 M Tris-HCl buffer, pH 8.0, at 37°C); 0.03 mM for S-decyl-GSH (in 0.1 M Tris-HCl buffer, pH 8.0, at 37°C)
Localisation: membrane
Source tissue: kidney; liver; lung; pancreas; small intestine; spleen (highest activity in spleen)
Molecular weight: 65000 Da (papain-cleaved enzyme, gel filtration); 65000 Da (papain-cleaved enzyme, sedimentation velocity centrifugation)
Thermal stability: 37-60 °C (at 60°C for 5 min completely inactivates cleavage of LTC4, while at 37°C the enzyme is active for as long as 5 h)

Carter, B.; Shi, Z.; Barrios, R.; Lieberman, M. gamma-Glutamyl leukotrienase, a gamma-glutamyl transpeptidase gene family member, is expressed primarily in spleen (1998), J. Biol. Chem., 273, 28277-28285.
Organisms: Mus musculus
Substrates and products: leukotriene C4 + H2O -> leukotriene D4 + L-glutamate; no activity with GSH or gamma-glutamyl-4-nitroanilide
Source tissue: brain; bronchiolar epithelium; heart; kidney; liver; lung (pulmonary interstitial cell); lymphocyte; neuron (the enzyme is detected in cerebral, cerebellar, and brain stem neurons but not in glial cells); renal proximal tubule; small intestine (crypt cells of the small intestine); spleen (the enzyme is primarily expressed in spleen); thymus
Post-translational modification: glycoprotein (the enzyme has six putative N-glycosylation sites)
Cloning: expressed in NIH/3T3 cells

Shi, Z.; Han, B.; Habib, G.; Matzuk, M.; Lieberman, M. Disruption of gamma-glutamyl leukotrienase results in disruption of leukotriene D4 synthesis in vivo and attenuation of the acute inflammatory response (2001), Mol. Cell. Biol., 21, 5389-5395.
Organisms: Mus musculus
Substrates and products: leukotriene C4 + H2O -> leukotriene D4 + L-glutamate
Function: malfunction (disruption of gamma-glutamyl leukotrienase (GGL) results in disruption of leukotriene D4 synthesis in vivo and attenuation of the acute inflammatory response. In spleen and uterus, deletion of GGL alone abolishes more than 90% of leukotriene D4 synthesis activity. Mice deficient in both gamma-glutamyl transpeptidase (GGT) and GGL have a phenotype similar to the GGT-deficient mice, but about 70% of these mice die before 4 weeks of age, at least 2 months earlier than mice deficient only in GGT. GGL-deficient mice show an attenuation in neutrophil recruitment but not of plasma protein influx)
Source tissue: liver; lung; spleen; uterus

Enzyme: EC 3.4.19.14: leukotriene-C4 hydrolase.
Class: Hydrolases > Acting on peptide bonds (peptidases) > Omega peptidases
Synonyms: gamma-glutamyl leukotrienase, GGL, GGT5
BRENDA pathways: arachidonic acid metabolism
MetaCyc pathways: arachidonate metabolites biosynthesis
Lieberman 2000, Names used: gamma-glutamyl leukotrienase; GGL
Han 2002, Names used: gamma-glutamyl leukotrienase; GGL
Wickham 2011, Names used: gamma-glutamyl leukotrienase; GGT5 (isoform B)
Carter 1997, Names used: gamma-glutamyl leukotrienase; GGL
Carter 1998, Protein: Ggt5 (Q9Z2A9)
Carter 1998, Names used: gamma-glutamyl leukotrienase; GGL
Shi 2001, Names used: gamma-glutamyl leukotrienase; GGL